Kainic acid (cpd09308) in ModelSEED biochemistry

formula C10H14NO4, charge -1, mass 211.0; SMILES C=C(C)[C@H]1C[NH2+][C@H](C(=O)[O-])[C@H]1CC(=O)[O-]; InChIKey VLSMHEGGTFMBBZ-OOZYFLPDSA-M

Synonyms: Kainate; alpha- Kainic acid; kainate

KEGG C12819; MetaCyc CPD-22470; ChEBI 156548

Formed in:
- H2O [inside] + ATP [inside] + Kainic acid [inside] => ADP [inside] + Phosphate [inside] + H+ [inside] + Kainic acid [outside] (rxn56160)
- O2 + 2-Oxoglutarate + prekainate => H2O + CO2 + Succinate + Kainic acid (rxn56325)